conserved hypothetical protein (PA4394); also called yggB

Organism: Pseudomonas aeruginosa PAO1
Location: Cytoplasmic Membrane
General function: transmembrane transport

Gene Ontology:
Component: membrane
Process: transmembrane transport